SDD4 (SGD:S000006226)
GO-CAM causal activity model. Organism: Saccharomyces cerevisiae S288C.

Annotated activities:
- SDD4 has no recorded biological process [no data found: GO_REF:0000015]
- SDD4 has sequence-specific DNA binding [high throughput direct assay: PMID 19111667]
- SDD4 has zinc ion binding [automatically integrated combinatorial: PMID 30358795]
Other statements:
- SDD4 (located in cytoplasm) [high throughput direct assay: PMID 14562095]
- SDD4 (located in nucleus) [high throughput direct assay: PMID 14562095]